MYO1G (myosin IG)
Signalling relations curated in SPIKE. Organism: Homo sapiens.

Member of: Myo (family)
Upstream: MYC inhibits (-) MYO1G by transcription regulation. MYC putative target genes [Zeller 2006, PMID 17093053]
Interacts with: TFRC [PMID 19968988]; ACTB [PMID 19968988]